Marveld3 (MGI:MGI:1920858)
Organism: Mus musculus
Type: Gene Ontology causal activity model

Annotated activities:
- Marveld3 has mitogen-activated protein kinase kinase kinase binding [sequence orthology: GO_REF:0000008]
- Marveld3 acts causally upstream of or within cell-cell junction organization [sequence orthology: GO_REF:0000008]
- Marveld3 acts causally upstream of or within negative regulation of epithelial cell proliferation [sequence orthology: GO_REF:0000008]
- Marveld3 acts causally upstream of or within negative regulation of epithelial cell migration [sequence orthology: GO_REF:0000008]
- Marveld3 acts causally upstream of or within negative regulation of JNK cascade [sequence orthology: GO_REF:0000008]
- Marveld3 acts causally upstream of or within response to osmotic stress [sequence orthology: GO_REF:0000008]
- Marveld3 acts causally upstream of or within protein localization to cell junction [sequence orthology: GO_REF:0000008]
Other statements:
- Marveld3 (located in bicellular tight junction (part of jejunum)) [direct assay: PMID 20164257]
- Marveld3 (located in bicellular tight junction) [sequence orthology: GO_REF:0000008]